ATP binding cassette transporter Pdr11p in plasma membrane
GO-CAM causal activity model. Organism: Saccharomyces cerevisiae S288C.
Gene products: PDR11

Activities:
1. ATPase-coupled transmembrane transporter activity, enabled by PDR11 [PMID 28922409]
   occurs in: plasma membrane [PMID 33375075]